Chorismate biosynthesis in Thermosynechococcus vestitus (strain NIES-2133 / IAM M-273 / BP-1)

Class: Metabolic intermediate biosynthesis

Sub-pathway: chorismate from D-erythrose 4-phosphate and phosphoenolpyruvate
Step 2 of 7: 3-dehydroquinate synthase, gene aroB (tlr0784), UniProt Q8DKS3, EC 4.2.3.4
  7-phospho-2-dehydro-3-deoxy-D-arabino-heptonate = 3-dehydroquinate + phosphate [RHEA:21968]
  Cofactors: NAD(+), Co(2+), Zn(2+)
  Location: Cytoplasm
  Function: Catalyzes the conversion of 3-deoxy-D-arabino-heptulosonate 7-phosphate (DAHP) to dehydroquinate (DHQ).
  Evidence for the pathway: by sequence model
Step 3 of 7: 3-dehydroquinate dehydratase, gene aroQ (tlr0494), UniProt Q8DLJ7, EC 4.2.1.10
  3-dehydroquinate = 3-dehydroshikimate + H2O [RHEA:21096]
  Evidence for the pathway: by sequence model
Step 4 of 7: Shikimate dehydrogenase (NADP(+)), gene aroE (tll0590), UniProt Q8DLA6, EC 1.1.1.25
  shikimate + NADP(+) = 3-dehydroshikimate + NADPH + H(+) [RHEA:17737]
  Function: Involved in the biosynthesis of the chorismate, which leads to the biosynthesis of aromatic amino acids. Catalyzes the reversible NADPH linked reduction of 3-dehydroshikimate (DHSA) to yield shikimate (SA).
  Evidence for the pathway: by sequence model
Step 5 of 7: Shikimate kinase, gene aroK (tlr0882), UniProt Q8DKH7, EC 2.7.1.71
  shikimate + ATP = 3-phosphoshikimate + ADP + H(+) [RHEA:13121]
  Cofactors: Mg(2+)
  Location: Cytoplasm
  Function: Catalyzes the specific phosphorylation of the 3-hydroxyl group of shikimic acid using ATP as a cosubstrate.
  Evidence for the pathway: by sequence model
Step 6 of 7: 3-phosphoshikimate 1-carboxyvinyltransferase, gene aroA (tlr0343), UniProt Q8DLY3, EC 2.5.1.19
  3-phosphoshikimate + phosphoenolpyruvate => 5-O-(1-carboxyvinyl)-3-phosphoshikimate + phosphate [RHEA:21256]
  Location: Cytoplasm
  Function: Catalyzes the transfer of the enolpyruvyl moiety of phosphoenolpyruvate (PEP) to the 5-hydroxyl of shikimate-3-phosphate (S3P) to produce enolpyruvyl shikimate-3-phosphate and inorganic phosphate.
  Evidence for the pathway: by sequence model
Step 7 of 7: Chorismate synthase, gene aroC (tll0463), UniProt Q8DLM1, EC 4.2.3.5
  5-O-(1-carboxyvinyl)-3-phosphoshikimate = chorismate + phosphate [RHEA:21020]
  Cofactors: FMNH2
  Function: Catalyzes the anti-1,4-elimination of the C-3 phosphate and the C-6 proR hydrogen from 5-enolpyruvylshikimate-3-phosphate (EPSP) to yield chorismate, which is the branch point compound that serves as the starting substrate for the three terminal pathways of aromatic amino acid biosynthesis. This reaction introduces a second double bond into the aromatic ring system.
  Evidence for the pathway: by sequence model
